Participants:
- a 3-O-{alpha-Neu5Ac-(2->3)-beta-D-Gal-(1->3)-[alpha-Neu5Ac-(2->6)]-alpha-D-GalNAc}-L-seryl-[protein]: GENERIC:16761; reactive part a 3-O-{N-acetyl-alpha-neuraminosyl-(2->3)-beta-D-galactosyl-(1->3)-[N-acetyl-alpha-neuraminosyl-(2->6)]-N-acetyl-alpha-D-galactosaminyl}-L-serine residue (CHEBI:156397)
- UDP-N-acetyl-alpha-D-galactosamine [UDP-N-acetyl-α-D-galactosamine(2−)]: CHEBI:67138; formula C17H25N3O17P2, charge -2; SMILES CC(=O)N[C@H]1[C@@H](OP(=O)([O-])OP(=O)([O-])OC[C@H]2O[C@@H](n3ccc(=O)[nH]c3=O)[C@H](O)[C@@H]2O)O[C@H](CO)[C@H](O)[C@@H]1O
- a 3-O-{[alpha-Neu5Ac-(2->3)]-beta-D-GalNAc-(1->4)-beta-D-Gal-(1->3)-[alpha-Neu5Ac-(2->6)]-alpha-D-GalNAc}-L-seryl-[protein]: GENERIC:19757; reactive part a 3-O-{[alpha-Neu5Ac-(2->3)]-beta-D-GalNAc-(1->4)-beta-D-Gal-(1->3)-[alpha-Neu5Ac-(2->6)]-alpha-D-GalNAc}-L-serine residue (CHEBI:232003)
- UDP [UDP(3−)]: CHEBI:58223; formula C9H11N2O12P2, charge -3; SMILES O=c1ccn([C@@H]2O[C@H](COP(=O)([O-])OP(=O)([O-])[O-])[C@@H](O)[C@H]2O)c(=O)[nH]1
- H(+) [hydron]: CHEBI:15378; formula H, charge 1; SMILES [H+]
Reaction SMILES (left to right): *N[C@@H](CO[C@H]1O[C@H](CO[C@]2(C(=O)[O-])C[C@H](O)[C@@H](NC(C)=O)[C@]([H])([C@H](O)[C@H](O)CO)O2)[C@H](O)[C@H](O[C@@H]2O[C@H](CO)[C@H](O)[C@H](O[C@]3(C(=O)[O-])C[C@H](O)[C@@H](NC(C)=O)[C@]([H])([C@H](O)[C@H](O)CO)O3)[C@H]2O)[C@H]1NC(C)=O)C(*)=O.CC(=O)N[C@H]1[C@@H](OP(=O)([O-])OP(=O)([O-])OC[C@H]2O[C@@H](N3C=CC(=O)NC3=O)[C@H](O)[C@@H]2O)O[C@H](CO)[C@H](O)[C@@H]1O>>*N[C@@H](CO[C@H]1O[C@H](CO[C@]2(C(=O)[O-])C[C@H](O)[C@@H](NC(C)=O)[C@]([H])([C@H](O)[C@H](O)CO)O2)[C@H](O)[C@H](O[C@@H]2O[C@H](CO)[C@H](O[C@@H]3O[C@H](CO)[C@H](O)[C@H](O)[C@H]3NC(C)=O)[C@H](O[C@]3(C(=O)[O-])C[C@H](O)[C@@H](NC(C)=O)[C@]([H])([C@H](O)[C@H](O)CO)O3)[C@H]2O)[C@H]1NC(C)=O)C(*)=O.O=C1C=CN([C@@H]2O[C@H](COP(=O)([O-])OP(=O)([O-])[O-])[C@@H](O)[C@H]2O)C(=O)N1.[H+]
Status: approved, chemically balanced.

Enzymes curated in Swiss-Prot (2 proteins, 2 organisms):
- Homo sapiens (Human): B4GALNT2, N-acetylneuraminylgalactosylglucosyl-glucoside beta-1,4-N- acetylgalactosaminyltransferase 2 (Q8NHY0; physiological direction left-to-right; experimental; PMID:35409292)
- Mus musculus (Mouse): B4galnt2, Beta-1,4 N-acetylgalactosaminyltransferase 2 (Q09199; physiological direction left-to-right; by similarity)

Literature: PMID:35409292

These participants make up RHEA:81955: a 3-O-{alpha-Neu5Ac-(2->3)-beta-D-Gal-(1->3)-[alpha-Neu5Ac-(2->6)]-alpha-D-GalNAc}-L-seryl-[protein] + UDP-N-acetyl-alpha-D-galactosamine = a 3-O-{[alpha-Neu5Ac-(2->3)]-beta-D-GalNAc-(1->4)-beta-D-Gal-(1->3)-[alpha-Neu5Ac-(2->6)]-alpha-D-GalNAc}-L-seryl-[protein] + UDP + H(+)
Gene Ontology function: GO:0047233 N-acetylneuraminylgalactosylglucosylceramide beta-1,4-N-acetylgalactosaminyltransferase activity
Specific form of: an N-acetyl-alpha-neuraminyl-(2->3)-beta-D-galactosyl derivative + UDP-N-acetyl-alpha-D-galactosamine = an N-acetyl-beta-D-galactosaminyl-(1->4)-[N-acetyl-alpha-neuraminyl-(2->3)]-beta-D-galactosyl derivative + UDP + H(+) (RHEA:81947)
